Hsp90ab1: innate immunity interactions
Curated in InnateDB. Organism: Mus musculus.

Eed physically associates with Hsp90ab1 (physical association). coimmunoprecipitation, stem cell, embryo, PMID 24457600